Thiamine diphosphate biosynthesis in Phenylobacterium zucineum (strain HLK1)

Class: Cofactor biosynthesis

Member: Thiazole synthase, gene thiG (PHZ_c1847), UniProt B4RCS1, EC 2.8.1.10
  [ThiS sulfur-carrier protein]-C-terminal-Gly-aminoethanethioate + 2-iminoacetate + 1-deoxy-D-xylulose 5-phosphate = [ThiS sulfur-carrier protein]-C-terminal Gly-Gly + 2-[(2R,5Z)-2-carboxy-4-methylthiazol-5(2H)-ylidene]ethyl phosphate + 2 H2O + H(+) [RHEA:26297]
  Location: Cytoplasm
  Evidence for the pathway: by sequence model
